MNXR175121: xenobiotic-transporting ATPase

Reaction: butirosin B [side 1] + H(+) [side 2] + ADP [side 2] + phosphate [side 2] = butirosin B [side 2] + ATP [side 2] + H2O [side 2]
Mass and charge balanced. Transport between compartments.
Compounds:
- butirosin B (MNXM10838; chebi:65085), C21H45N5O12, charge 4, SMILES [NH3+]CC[C@H](O)C(=O)N[C@@H]1C[C@H]([NH3+])[C@@H](O[C@H]2O[C@H](C[NH3+])[C@@H](O)[C@H](O)[C@H]2[NH3+])[C@H](O[C@@H]2O[C@H](CO)[C@@H](O)[C@H]2O)[C@H]1O
- H(+) (MNXM1; mnx:PROTON), H, charge 1, SMILES [H+]
- ADP (MNXM40333; chebi:456216), C10H12N5O10P2, charge -3, SMILES NC1=NC=NC2=C1N=CN2[C@@H]1O[C@H](COP(=O)([O-])OP(=O)([O-])[O-])[C@@H](O)[C@H]1O
- phosphate (MNXM9; chebi:43474), HO4P, charge -2, SMILES [H]OP(=O)([O-])[O-]
- ATP (MNXM3; chebi:30616), C10H12N5O13P3, charge -4, SMILES NC1=NC=NC2=C1N=CN2[C@@H]1O[C@H](COP(=O)([O-])OP(=O)([O-])OP(=O)([O-])[O-])[C@@H](O)[C@H]1O
- H2O (WATER; mnx:WATER), H2O, charge 0, SMILES [H]O[H]
EC numbers: 3.6.3.44 (Transferred entry: 7.6.2.2)

The same reaction in each source database:
- ModelSEED rxn18819 (xenobiotic-transporting ATPase; 3.6.3.44-RXN.ce.metaexp.CPD-14193_CPD-14193; ATP phosphohydrolase (steroid-exporting); ATP phosphohydrolase (xenobiotic-exporting); MDR protein; P-glycoprotein; PDR protein; multidrug-resistance protein; pleiotropic-drug-resistance protein; steroid-transporting ATPase): H2O [inside] + ATP [inside] + Butirosin B [inside] = ADP [inside] + Phosphate [inside] + H+ [inside] + Butirosin B [outside]
